Sfi1: innate immunity interactions
Curated in InnateDB. Organism: Mus musculus.

Sfi1 interacts with Tal1 (physical association; Sfi1 dna). chromatin immunoprecipitation assay, hematopoietic progenitor cell, hematopoietic cell line, PMID 19346495
Zfp322a interacts with Sfi1 (physical association; Sfi1 dna). chromatin immunoprecipitation array, embryonic stem cell line, PMID 24550733